Equivalent Gene Expression Profiles between Glatopa™ and Copaxone®
Equivalent Gene Expression Profiles between Glatopa™ and Copaxone® . Josephine S. D’Alessandro, et al. PLoS One. 2015;10(10):e0140299. PMC4608686, F6

Transcripts measured in the current study are shown in the diagram as nodes and are colored based on the differences observed when cells are stimulated with Copaxone in comparison with cell culture media alone (P < 1e-3 [Student’s t-test]; red for increase, green for decrease). Molecules with P > 1e-3 are shown in gray. Genes refer to the human ortholog. Human HLA-DMA, HLA-DMB, and HLA-DQB1 represent murine H2-Dma, H2-Dmb2, and H2-Ab1, respectively. Blue arrows show the flow of activation by major Th1- and Th2-influencing molecules in the pathway. For example, APCs produce IL-4, which binds to and activates the IL-4 receptor, leading to the phosphorylation and activation of the transcription factor STAT6. Red and green arrows show the expected transcriptional outcomes of Th1 and Th2 polarization; red and green arrows indicate that activation will cause the transcript to increase and decrease, respectively. Expected transcriptional outcomes are based on reports in the literature on Th1/Th2 T-cell polarization and on studies conducted with GA [,,,,,–]. Gray lines indicate members of a group. APCs, antigen-presenting cells; CXCR1, chemokine (C-X-C motif) receptor 1; CXCR3, chemokine (C-X-C motif) receptor 3; CXCR5, chemokine (C-X-C motif) receptor 5; CXCL10, chemokine (C-X-C motif) ligand 10; GA, glatiramer acetate; HLADMA, major histocompatibility complex class II, DM alpha; HLADMB, major histocompatibility complex class II, DM beta; HLADQB1, major histocompatibility complex class II, DQ beta 1; ICOSLG, inducible T-cell costimulatory ligand; IL-4, interleukin-4; MHC class II, major histocompatibility complex class II; LTB, lymphotoxin beta (tumor necrosis factor superfamily, member 3); MYD, myeloid differentiation primary response protein; S100A10, S100 calcium-binding protein A10; STAT, signal transducer and activator of transcription; TCR, T-cell receptor; Th, T-helper.

Text mining of the figure suggests these Homo sapiens genes: STAT6, APC, IL12B, HLA-DMB, ICOSLG, IL18, IL18R1, CXCR3, IL2RA, CCR3, CCR4, IL18RAP, IL4R, IL2RG, CR2, CXCL10, S100A10, IFNG, MYD88, STAT4, GATA3, TNF, IL27
